CoA-glutathione reductase
EC 1.8.1.10
Class: Oxidoreductases > Acting on a sulfur group of donors > With NAD+ or NADP+ as acceptor
Systematic name: glutathione:NADP+ oxidoreductase (CoA-acylating)
Also called: coenzyme A glutathione disulfide reductase; NADPH-dependent coenzyme A-SS-glutathione reductase; coenzyme A disulfide-glutathione reductase; NADPH:CoA-glutathione oxidoreductase

## Reaction
* CoA + glutathione + NADP+ = CoA-glutathione + NADPH + H+

## Reactions in KEGG
* L-Cysteine + Glutathione + NADP+ <=> S-Glutathionyl-L-cysteine + NADPH (R00900)
* CoA + Glutathione + NADP+ <=> CoA-glutathione + NADPH + H+ (R05714)

## Substrates
* CoA; glutathione; NADP+

## Products
* CoA-glutathione; NADPH; H+

## Pathways
* Cysteine and methionine metabolism (map00270)
* Metabolic pathways (map01100)

## Comment
* A flavoprotein. The substrate is a mixed disulfide. May be identical to EC 1.8.1.9, thioredoxin-disulfide reductase.

## History
* EC 1.8.1.10 created 1972 as EC 1.6.4.6, transferred 2002 to EC 1.8.1.10

## References
* Ondarza RN et al. Characterization of a NADPH-dependent coenzyme A-SS-glutathione reductase from yeast. Biochim Biophys Acta 191:239-48 (1969) PMID:4390951
* Ondarza RN et al. CoAS-Sglutathione and GSSG reductases from rat liver. Two disulfide oxidoreductase activities in one protein entity. Biochim Biophys Acta 341:162-71 (1974) PMID:4151341
* Carlberg I and Mannervik B. Purification by affinity chromatography of yeast glutathione reductase, the enzyme responsible for the NADPH-dependent reduction of the mixed disulfide of coenzyme A and glutathione. Biochim Biophys Acta 484:268-74 (1977) PMID:334266
